Propanoate degradation: steps and enzymes across species

Class: Organic acid metabolism. Curated in 50 organisms.

Members:
- Aconitate hydratase A (EC 4.2.1.3, 4.2.1.99), 29 proteins: citrate = D-threo-isocitrate; (2S,3R)-3-hydroxybutane-1,2,3-tricarboxylate = 2-methyl-cis-aconitate + H2O
- 2-methylcitrate synthase (EC 2.3.3.5, 2.3.3.16), 7 proteins: propanoyl-CoA + oxaloacetate + H2O = (2S,3S)-2-methylcitrate + CoA + H(+); oxaloacetate + acetyl-CoA + H2O = citrate + CoA + H(+)
- 2-methylcitrate dehydratase (EC 4.2.1.79, 4.2.1.3), 7 proteins: (2S,3S)-2-methylcitrate = 2-methyl-cis-aconitate + H2O; citrate = D-threo-isocitrate
- 2-methylcitrate synthase, mitochondrial (EC 2.3.3.5, 2.3.3.16), 6 proteins: propanoyl-CoA + oxaloacetate + H2O = (2S,3S)-2-methylcitrate + CoA + H(+); oxaloacetate + acetyl-CoA + H2O = citrate + CoA + H(+)
- 2-methylisocitrate lyase (EC 4.1.3.30), 6 proteins: (2S,3R)-3-hydroxybutane-1,2,3-tricarboxylate = pyruvate + succinate
- Aconitate hydratase B (EC 4.2.1.3, 4.2.1.99), 6 proteins: citrate = D-threo-isocitrate; (2S,3R)-3-hydroxybutane-1,2,3-tricarboxylate = 2-methyl-cis-aconitate + H2O
- 2-methylisocitrate lyase, mitochondrial (EC 4.1.3.30), 2 proteins: (2S,3R)-3-hydroxybutane-1,2,3-tricarboxylate = pyruvate + succinate
- Probable 2-methylcitrate dehydratase (EC 4.2.1.79), 2 proteins: (2S,3S)-2-methylcitrate = 2-methyl-cis-aconitate + H2O
- 2-methyl-aconitate isomerase (EC 5.3.3.-), 2 proteins: 2-methyl-trans-aconitate = 2-methyl-cis-aconitate
- Propionate--CoA ligase (EC 6.2.1.17), 2 proteins: propanoate + ATP + CoA = propanoyl-CoA + AMP + diphosphate
- Methylisocitrate lyase, mitochondrial (EC 4.1.3.30), 1 protein: (2S,3R)-3-hydroxybutane-1,2,3-tricarboxylate = pyruvate + succinate
- Mitochondrial 2-methylisocitrate lyase (EC 4.1.3.30), 1 protein: (2S,3R)-3-hydroxybutane-1,2,3-tricarboxylate = pyruvate + succinate
- 2-methylcitrate dehydratase, mitochondrial (EC 4.2.1.79), 1 protein: (2S,3S)-2-methylcitrate = 2-methyl-cis-aconitate + H2O
- Mitochondrial 2-methylisocitrate lyase ICL2 (EC 4.1.3.30), 1 protein: (2S,3R)-3-hydroxybutane-1,2,3-tricarboxylate = pyruvate + succinate
- Probable 2-methylisocitrate lyase 2 (EC 4.1.3.30), 1 protein: (2S,3R)-3-hydroxybutane-1,2,3-tricarboxylate = pyruvate + succinate
- 2-methylcitrate synthase 2 (EC 2.3.3.5, 2.3.3.16), 1 protein: propanoyl-CoA + oxaloacetate + H2O = (2S,3S)-2-methylcitrate + CoA + H(+); oxaloacetate + acetyl-CoA + H2O = citrate + CoA + H(+)
- 2-methylcitrate dehydratase 2 (EC 4.2.1.79, 4.2.1.3), 1 protein: (2S,3S)-2-methylcitrate = 2-methyl-cis-aconitate + H2O; citrate = D-threo-isocitrate
- HTH-type transcriptional regulator PrpR, 1 protein
- Propionate kinase PduW (EC 2.7.2.15), 1 protein: propanoate + ATP = propanoyl phosphate + ADP
- 2-methylcitrate dehydratase (2-methyl-trans-aconitate forming) (EC 4.2.1.117, 4.2.1.3), 1 protein: (2S,3S)-2-methylcitrate = 2-methyl-trans-aconitate + H2O; citrate = D-threo-isocitrate
